ST18 (ST18 C2H2C-type zinc finger transcription factor)
Homo sapiens, CollecTRI2

Regulator class: DNA-binding transcription factor
Content: signed links from curated resources and from text mining of abstracts (ExTRI2); counts in brackets are statements of an increase or a decrease

Activated targets (4):
- IL1A (interleukin 1 alpha): ExTRI2 (2 up, 0 down); PMID 18676404
- IL6 (interleukin 6): ExTRI2; PMID 18676404
- MAPK1 (mitogen-activated protein kinase 1): ExTRI2; PMID 31057535
- TNF (tumor necrosis factor): ExTRI2 (2 up, 0 down); PMID 18676404

Repressed targets (2):
- DSG3 (desmoglein 3): ExTRI2 (0 up, 2 down); PMID 35396567
- VEGFA (vascular endothelial growth factor A): ExTRI2 (0 up, 3 down); PMID 32668247

Targets with no sign in the literature, given a positive sign by the database's default rules (1):
- CBX7 (chromobox 7): ExTRI2; PMID 36517477
